Pathway: selenocysteinyl-tRNA(Sec) biosynthesis
Organism: Novosphingobium aromaticivorans (strain ATCC 700278 / DSM 12444 / CCUG 56034 / CIP 105152 / NBRC 16084 / F199)

Class: Aminoacyl-tRNA biosynthesis

Sub-pathway: L-seryl-tRNA(Sec) from L-serine and tRNA(Sec)
Step 1 of 1: Serine--tRNA ligase, gene serS (Saro_0850), UniProt Q2GA28, EC 6.1.1.11
  tRNA(Ser) + L-serine + ATP = L-seryl-tRNA(Ser) + AMP + diphosphate + H(+) [RHEA:12292]
  tRNA(Sec) + L-serine + ATP = L-seryl-tRNA(Sec) + AMP + diphosphate + H(+) [RHEA:42580]
  Location: Cytoplasm
  Function: Catalyzes the attachment of serine to tRNA(Ser). Is also able to aminoacylate tRNA(Sec) with serine, to form the misacylated tRNA L-seryl-tRNA(Sec), which will be further converted into selenocysteinyl-tRNA(Sec).
  Evidence for the pathway: by sequence model
